Frizzled receptor complex

Organism: Homo sapiens

Subunits:
Frizzled-1 (FZD1, UniProt Q9UP38). Receptor for Wnt proteins. Most of frizzled receptors are coupled to the beta-catenin canonical signaling pathway, which leads to the activation of disheveled proteins, inhibition of GSK- 3 kinase, nuclear accumulation of beta-catenin and activation of Wnt target genes. A second signaling pathway involving PKC and calcium fluxes has been seen for some family members, but it is not yet clear if it represents a distinct pathway or if it can be integrated in the canonical pathway, as PKC seems to be required for Wnt-mediated inactivation of GSK-3 kinase. Both pathways seem to involve interactions with G-proteins. May be involved in transduction and intercellular transmission of polarity information during tissue morphogenesis and/or in differentiated tissues. Activated by Wnt3A, Wnt3, Wnt1 and to a lesser extent Wnt2, but not by Wnt4, Wnt5A, Wnt5B, Wnt6, Wnt7A or Wnt7B
Frizzled-2 (FZD2, UniProt Q14332). Receptor for Wnt proteins. Most of frizzled receptors are coupled to the beta-catenin canonical signaling pathway, which leads to the activation of disheveled proteins, inhibition of GSK- 3 kinase, nuclear accumulation of beta-catenin and activation of Wnt target genes. A second signaling pathway involving PKC and calcium fluxes has been seen for some family members, but it is not yet clear if it represents a distinct pathway or if it can be integrated in the canonical pathway, as PKC seems to be required for Wnt-mediated inactivation of GSK-3 kinase. Both pathways seem to involve interactions with G-proteins. May be involved in transduction and intercellular transmission of polarity information during tissue morphogenesis and/or in differentiated tissues
Frizzled-3 (FZD3, UniProt Q9NPG1). Receptor for Wnt proteins. Most of frizzled receptors are coupled to the beta-catenin canonical signaling pathway, which leads to the activation of disheveled proteins, inhibition of GSK- 3 kinase, nuclear accumulation of beta-catenin and activation of Wnt target genes. A second signaling pathway involving PKC and calcium fluxes has been seen for some family members, but it is not yet clear if it represents a distinct pathway or if it can be integrated in the canonical pathway, as PKC seems to be required for Wnt-mediated inactivation of GSK-3 kinase. Both pathways seem to involve interactions with G-proteins. May be involved in transduction and intercellular transmission of polarity information during tissue morphogenesis and/or in differentiated tissues
Frizzled-4 (FZD4, UniProt Q9ULV1). Receptor for Wnt proteins. Most of frizzled receptors are coupled to the beta-catenin (CTNNB1) canonical signaling pathway, which leads to the activation of disheveled proteins, inhibition of GSK-3 kinase, nuclear accumulation of beta-catenin (CTNNB1) and activation of Wnt target genes. Plays a critical role in retinal vascularization by acting as a receptor for Wnt proteins and norrin (NDP). In retina, it can be both activated by Wnt protein-binding, but also by a Wnt-independent signaling via binding of norrin (NDP), promoting in both cases beta-catenin (CTNNB1) accumulation and stimulation of LEF/TCF-mediated transcriptional programs. A second signaling pathway involving PKC and calcium fluxes has been seen for some family members, but it is not yet clear if it represents a distinct pathway or if it can be integrated in the canonical pathway, as PKC seems to be required for Wnt-mediated inactivation of GSK-3 kinase. Both pathways seem to involve interactions with G-proteins. May be involved in transduction and intercellular transmission of polarity information during tissue morphogenesis and/or in differentiated tissues
Frizzled-5 (FZD5, UniProt Q13467). Receptor for Wnt proteins. Most of frizzled receptors are coupled to the beta-catenin canonical signaling pathway, which leads to the activation of disheveled proteins, inhibition of GSK- 3 kinase, nuclear accumulation of beta-catenin and activation of Wnt target genes. A second signaling pathway involving PKC and calcium fluxes has been seen for some family members, but it is not yet clear if it represents a distinct pathway or if it can be integrated in the canonical pathway, as PKC seems to be required for Wnt-mediated inactivation of GSK-3 kinase. Both pathways seem to involve interactions with G-proteins. May be involved in transduction and intercellular transmission of polarity information during tissue morphogenesis and/or in differentiated tissues. Interacts specifically with Wnt5A to induce the beta- catenin pathway
Frizzled-6 (FZD6, UniProt O60353). Receptor for Wnt proteins. Most of frizzled receptors are coupled to the beta-catenin canonical signaling pathway, which leads to the activation of disheveled proteins, inhibition of GSK- 3 kinase, nuclear accumulation of beta-catenin and activation of Wnt target genes. A second signaling pathway involving PKC and calcium fluxes has been seen for some family members, but it is not yet clear if it represents a distinct pathway or if it can be integrated in the canonical pathway, as PKC seems to be required for Wnt-mediated inactivation of GSK-3 kinase. Both pathways seem to involve interactions with G-proteins. May be involved in transduction and intercellular transmission of polarity information during tissue morphogenesis and/or in differentiated tissues
Frizzled-7 (FZD7, UniProt O75084). Receptor for Wnt proteins. Most of frizzled receptors are coupled to the beta-catenin canonical signaling pathway, which leads to the activation of disheveled proteins, inhibition of GSK- 3 kinase, nuclear accumulation of beta-catenin and activation of Wnt target genes. A second signaling pathway involving PKC and calcium fluxes has been seen for some family members, but it is not yet clear if it represents a distinct pathway or if it can be integrated in the canonical pathway, as PKC seems to be required for Wnt-mediated inactivation of GSK-3 kinase. Both pathways seem to involve interactions with G-proteins. May be involved in transduction and intercellular transmission of polarity information during tissue morphogenesis and/or in differentiated tissues
Frizzled-8 (FZD8, UniProt Q9H461). Receptor for Wnt proteins. Component of the Wnt-Fzd- LRP5-LRP6 complex that triggers beta-catenin signaling through inducing aggregation of receptor-ligand complexes into ribosome- sized signalsomes. The beta-catenin canonical signaling pathway leads to the activation of disheveled proteins, inhibition of GSK- 3 kinase, nuclear accumulation of beta-catenin and activation of Wnt target genes. A second signaling pathway involving PKC and calcium fluxes has been seen for some family members, but it is not yet clear if it represents a distinct pathway or if it can be integrated in the canonical pathway, as PKC seems to be required for Wnt-mediated inactivation of GSK-3 kinase. Both pathways seem to involve interactions with G-proteins. May be involved in transduction and intercellular transmission of polarity information during tissue morphogenesis and/or in differentiated tissues
Frizzled-9 (FZD9, UniProt O00144). Receptor for Wnt proteins. Most of frizzled receptors are coupled to the beta-catenin canonical signaling pathway, which leads to the activation of disheveled proteins, inhibition of GSK- 3 kinase, nuclear accumulation of beta-catenin and activation of Wnt target genes. A second signaling pathway involving PKC and calcium fluxes has been seen for some family members, but it is not yet clear if it represents a distinct pathway or if it can be integrated in the canonical pathway, as PKC seems to be required for Wnt-mediated inactivation of GSK-3 kinase. Both pathways seem to involve interactions with G-proteins. May be involved in transduction and intercellular transmission of polarity information during tissue morphogenesis and/or in differentiated tissues
Frizzled-10 (FZD10, UniProt Q9ULW2). Receptor for Wnt proteins. Most of frizzled receptors are coupled to the beta-catenin canonical signaling pathway, which leads to the activation of disheveled proteins, inhibition of GSK- 3 kinase, nuclear accumulation of beta-catenin and activation of Wnt target genes. A second signaling pathway involving PKC and calcium fluxes has been seen for some family members, but it is not yet clear if it represents a distinct pathway or if it can be integrated in the canonical pathway, as PKC seems to be required for Wnt-mediated inactivation of GSK-3 kinase. Both pathways seem to involve interactions with G-proteins. May be involved in transduction and intercellular transmission of polarity information during tissue morphogenesis and/or in differentiated tissues

Reactions it takes part in:
Proto-oncogene Wnt-1 + Wnt inhibitory factor 1 (WIF1) + Dickkopf-related protein 1 (DKK1) => [Proto-oncogene Wnt-1:Frizzled receptor complex]
[Proto-oncogene Wnt-1:Frizzled receptor complex] + Segment polarity protein dishevelled homolog DVL-1 (DVL1) + p + CSNK1A1+CSNK1D+CSNK2A1 => Segment polarity protein dishevelled homolog DVL-1 + Phosphate (DVL1+P)
WNT8A+WNT8B complex => Frizzled receptor complex + DKK1+LRP6 complex + DKK2+LRP6 complex
Frizzled receptor complex => Low-density lipoprotein receptor-related protein 6 (LRP6) + WNT8A+WNT8B complex